Regulon: Zur regulon
Species: Acidothermus cellulolyticus 11B
Database: RegPrecise 3
Biological process: Zinc homeostasis
Effector: Zinc ion, (Zn2+)
Regulator family: FUR
Regulator locus tag: Acel_2085
Regulog: Zur - Actinobacteria
Regulator type: Transcription factor
Regulation mode: repressor
Size: 4 genes in 1 operons
Method: comparative genomics reconstruction; positions are relative to the first gene's start codon

Regulated operons:
- znuA-znuC-znuB-znuB2. Site: TACTTGCAATGATTTCCAACA at -8 (score 4.7). Genes: znuA (Acel_2086): Zinc ABC transporter, periplasmic-binding protein ZnuA; znuC (Acel_2087): Zinc ABC transporter, ATP-binding protein ZnuC; znuB (Acel_2088): Zinc ABC transporter, inner membrane permease protein ZnuB; znuB2 (Acel_2089): Zinc ABC transporter, inner membrane permease protein ZnuB.
